Regulon: NagC regulon
Organism: Reinekea sp. MED297
Source: RegPrecise 3
Regulator type: Transcription factor
Regulation mode: repressor
Size: 7 genes in 5 operons
Method: comparative genomics reconstruction; positions are relative to the first gene's start codon
Biological process: N-acetylglucosamine utilization
Effector: N-acetylglucosamine-6-phosphate
Regulator family: ROK
Regulator locus tag: MED297_06339
Regulog: NagC - Oceanospirillales/Alteromonadales

Regulated operons:
Operon nagE-nagF
  Site: ATTTAATTCATTCTGAAAATTAT at -154 (score 5.8)
  nagE (MED297_06344): PTS system, N-acetylglucosamine-specific IIB component (EC 2.7.1.69) / PTS system, glucose-specific IIC component (EC 2.7.1.69)
  nagF (MED297_06349): PTS system, glucose-specific IIA component (EC 2.7.1.69) / Phosphocarrier protein of PTS system / Phosphoenolpyruvate-protein phosphotransferase of PTS system (EC 2.7.3.9)
Operon nagF-nagE
  Site: ATCTGATTTAAGTCAAAAAAAAT at -100 (score 6)
  nagF (MED297_19597): PTS system, glucose-specific IIA component (EC 2.7.1.69) / Phosphocarrier protein of PTS system / Phosphoenolpyruvate-protein phosphotransferase of PTS system (EC 2.7.3.9)
  nagE (MED297_19592): PTS system, N-acetylglucosamine-specific IIB component (EC 2.7.1.69) / PTS system, glucose-specific IIC component (EC 2.7.1.69)
Operon nagC
  Site: ATAATTTTCAGAATGAATTAAAT at -121 (score 5.8)
  nagC (MED297_06339): N-acetylglucosamine-6P-responsive transcriptional repressor NagC, ROK family
Operon mcp2
  Site: ATTATTTTTGACTTAAATCAATT at -149 (score 5.4)
  mcp2 (MED297_10246): Hypothetical methyl-accepting chemotaxis protein
Operon mcp
  Site: ATTTGATTCATAAAAAATAAAAT at -50 (score 5.6)
  mcp (MED297_09986): Methyl-accepting chemotaxis protein
